CDC42 (cell division cycle 42)
Oryctolagus cuniculus, PhosphoSitePlus regulatory sites

Protein type: G protein; G protein, monomeric; G protein, monomeric, Rho; Motility/polarity/chemotaxis
UniProt: G1SYB4

Modified sites with a known effect (1):
- S77 phosphorylation: YDRLRPLsYPQTDVF | domain Ras | function: activity, induced; intracellular localization | process: cell motility, induced | PMID 23833064
